MNXR164807: reaction in the MetaNetX namespace

Reaction: (2S)-2-methylbutanoyl-CoA + D-alanyl-3-O-methylprotoansatrienin = H(+) + CoA + trienomycin B
Mass and charge balanced.
Compounds:
- (2S)-2-methylbutanoyl-CoA (MNXM1364163; chebi:88166), C26H40N7O17P3S, charge -4, SMILES CC[C@H](C)C(=O)SCCNC(=O)CCNC(=O)[C@H](O)C(C)(C)COP(=O)([O-])OP(=O)([O-])OC[C@H]1O[C@@H](N2C=NC3=C2N=CN=C3N)[C@H](O)[C@@H]1OP(=O)([O-])[O-]
- D-alanyl-3-O-methylprotoansatrienin (MNXM819362; metacycM:CPD-22102), C29H41N2O6, charge 1, SMILES CO[C@H]1/C=C/C=C/C=C/C[C@H](OC(=O)[C@@H](C)[NH3+])[C@H](C)[C@@H](O)/C(C)=C\CCC2=CC(O)=CC(=C2)NC(=O)C1
- H(+) (MNXM1; mnx:PROTON), H, charge 1, SMILES [H+]
- CoA (MNXM727276; chebi:57287), C21H32N7O16P3S, charge -4, SMILES CC(C)(COP(=O)([O-])OP(=O)([O-])OC[C@H]1O[C@@H](N2C=NC3=C2N=CN=C3N)[C@H](O)[C@@H]1OP(=O)([O-])[O-])[C@@H](O)C(=O)NCCC(=O)NCCS
- trienomycin B (MNXM819325; metacycM:CPD-21974), C34H48N2O7, charge 0, SMILES CO[C@H]1/C=C/C=C/C=C/C[C@H](OC(=O)[C@@H](C)NC(=O)CC(C)C)[C@H](C)[C@@H](O)/C(C)=C\CCC2=CC(O)=CC(=C2)NC(=O)C1
EC numbers: 2.3.1.dp

The same reaction in each source database:
- MetaCyc RXN-20431: (2S)-2-methylbutanoyl-CoA + D-alanyl-3-O-methylprotoansatrienin => trienomycin B + coenzyme A + H+
